Pathological cascade triggered by intestinal barrier disruption in MASLD
Targeting the gut microbiota: the application and prospects of probiotics, fecal microbiota transplantation, and natural products in MASLD. Mengtian Li, et al. Front Nutr. 2026 Feb 24;13(NA). PMC12974141, F2

Pathological cascade triggered by intestinal barrier disruption in MASLD. Gut dysbiosis and increased intestinal permeability facilitate the translocation of PAMPs, particularly LPS, from the gut lumen into the portal circulation. Upon reaching the liver, LPS activates various cell types via the TLR4 signaling pathway. In Kupffer cells, the LPS-LBP complex binds to the CD14/TLR4/MD-2 receptor, initiating either the MyD88-dependent or TRIF-dependent signaling pathways, which drive hepatic inflammation and insulin resistance. In HSCs, LPS binding enhances TGF-β signaling by downregulating the pseudoreceptor BAMBI, thereby promoting HSC activation and collagen production and driving liver fibrosis. Activated HSCs also secrete chemokines to recruit Kupffer cells. In hepatocytes, TLR4 activation induces hepcidin expression via the JNK/c-Jun/AP-1 pathway, exacerbating oxidative stress, and upregulates OPN via the Jagged1-Notch pathway, further promoting liver fibrosis

Automatic matches of the figure's words to Homo sapiens gene names (unchecked): MUC2, CD14, TLR4, MYD88, TRAF3, BAMBI, SMAD2, SMAD3, TBK1, CCL2, CCL3, ICAM1, IRF3, SELE, LBP
